cis-Zeatin-O-glucoside (cpd11216) in ModelSEED biochemistry

formula C16H23N5O6, charge 0, mass 381.0; SMILES C/C(=C/CNc1ncnc2[nH]cnc12)CO[C@@H]1O[C@H](CO)[C@@H](O)[C@H](O)[C@H]1O; InChIKey UUPDCCPAOMDMPT-MTQUCLQASA-N

Synonyms: (2Z)-2-methyl-4-(1H-purin-6-ylamino)but-2-en-1-yl beta-D-glucopyranoside; O-beta-D-Glucopyranosyl-cis-zeatin; O-beta-D-glucosyl-cis-zeatin

KEGG C15546; MetaCyc CPD-4620; ChEBI 29043

Formed in:
- UDP-glucose + cis-Zeatin <=> UDP + H+ + cis-Zeatin-O-glucoside (rxn05022, EC 2.4.1.215)
- cis-Zeatin + UDP-GLUCOSE <=> UDP + H+ + cis-Zeatin-O-glucoside (rxn24002, EC 2.4.1.215)